taxifolin
Bos taurus, Comparative Toxicogenomics Database, MeSH C003377

Taxifolin binds to protein:
- ALB (PMID 22301163)

Interactions in context:
- Cadmium inhibits the reaction [taxifolin binds to ALB protein] (PMID 22301163)
- Lead affects the reaction [taxifolin binds to ALB protein] (PMID 22301163)
- Mercury affects the reaction [taxifolin binds to ALB protein] (PMID 22301163)
